MIBiG BGC0001444: caboxamycin

Organism: Streptomyces sp. NTK 937 (NCBI taxon 1487711)
Biosynthetic class: other, shikimate-derived
Locus: JJOB01000001.1, positions 5309241-5323285
Annotation: completeness unknown, quality questionable.

Compounds
caboxamycin: C14H9NO4, 255.0532 Da; SMILES OC(=O)C1=CC=CC2=C1N=C(O2)C1=C(O)C=CC=C1; bioactivity: antibacterial, antifungal, cytotoxic; database ids npatlas:NPA016764

Genes, in cluster order
DT87_23840 (KDQ70105.1; 456 aa, + strand): hypothetical protein. predicted role: biosynthetic, additional; domains SalSyn
DT87_23845 (KDQ70106.1; 351 aa, + strand): 3-oxoacyl-ACP synthase. predicted role: biosynthetic; domains ksIII
DT87_23850 (KDQ70107.1; 557 aa, + strand): Triostin synthetase I. predicted role: biosynthetic, additional; domain order AMP-binding
DT87_23855 (KDQ70108.1; 125 aa, + strand): hypothetical protein. predicted role: biosynthetic, additional; domain order PP-binding
DT87_23860 (KDQ70109.1; 519 aa, + strand): amidohydrolase
DT87_23865 (KDQ70110.1; 410 aa, + strand): phospho-2-dehydro-3-deoxyheptonate aldolase
DT87_23870 (KDQ70111.1; 256 aa, + strand): 2,3-dihydroxybenzoate-2,3-dehydrogenase. predicted role: biosynthetic, additional; domain order PKS_KR
DT87_23875 (KDQ70112.1; 216 aa, + strand): isochorismatase. predicted role: biosynthetic, additional
DT87_23880 (KDQ70113.1; 657 aa, + strand): anthranilate synthase. predicted role: biosynthetic, additional

References: PMID 28417606